Disease: Congenital mirror movements
KEGG disease H01287
Category: Nervous system disease

Mirror movements (MRMV) are involuntary movements of one side of the body that mirror intentional movements on the opposite side. While mirror movements are occasionally found in young children, persistence beyond the age of 10 is abnormal. Congenital mirror movements is a rare disorder that is mainly inherited in an autosomal-dominant fashion. Mutations in DCC, the gene encoding receptor for netrin 1 have been identified in MRMV patients. It has also been reported that RAD51 haploinsufficiency causes the heterogeneous MRMV.

## Genes
- (MRMV1) DCC (DCC netrin 1 receptor)
- (MRMV2) RAD51A (RAD51 recombinase)
- (MRMV3) DNAL4 (dynein axonemal light chain 4)
- (MRMV4) NTN1 (netrin 1)

## Pathways
- Axon guidance (hsa04360)
- Homologous recombination (hsa03440)
- IGSF CAM signaling (hsa04517)

## Networks
- Cytoskeleton in neurons (nt06541)
- IgSF CAM signaling (nt06546)

## Classification
- Human diseases in ICD-11 classification > 08 Diseases of the nervous system > Movement disorders > 8A07  Certain specified movement disorder
- Pathway-based classification of diseases > Cellular processes > nt06546  IgSF CAM signaling
- Pathway-based classification of diseases > Cellular processes > nt06541  Cytoskeleton in neurons

## Cross-references
- ICD-11: 8A07.Y
- OMIM: 157600 614508 616059 618264

## References
- Srour M et al. Mutations in DCC cause congenital mirror movements. Science 328:592 (2010) PMID:20431009 [MRMV1]
- Depienne C et al. RAD51 haploinsufficiency causes congenital mirror movements in humans. Am J Hum Genet 90:301-7 (2012) PMID:22305526 [MRMV2]
- Ahmed I et al. Identification of a homozygous splice site mutation in the dynein axonemal light chain 4 gene on 22q13.1 in a large consanguineous family from Pakistan with congenital mirror movement disorder. Hum Genet 133:1419-29 (2014) PMID:25098561 [MRMV3]
- Meneret A et al. Mutations in the netrin-1 gene cause congenital mirror movements. J Clin Invest 127:3923-3936 (2017) PMID:28945198 [MRMV4]
